Reaction: hydrogencarbonate + formamide + ATP = Unknown + ADP + phosphate
Not balanced or not checked.

The same reaction in each source database:
- SABIO-RK: ATP + Hydrogencarbonate + Formamide = Unknown + ADP + Phosphate

Names: urea carboxylase
EC numbers: 6.3.4.6 (urea carboxylase)
Source identifiers: SABIO-RK 9787
MetaNetX MNXR133999
